Pathway figure: Working model
Paper: IL‐17A promotes cell migration and invasion of glioblastoma cells via activation of PI3K/AKT signalling pathway. Qianqian Zheng, et al. J Cell Mol Med. 2019 Jan;23(1):357-369. PMC6307791, Figure 7
Automatic matches of the figure's words to Homo sapiens gene names (unchecked): IL17A, PIK3R5, AKT2, CCND1, AKT3, AKT1, TWIST1, PIK3R4, CCND2, CCND3, PIK3R6, PIK3CB, PIK3CA, PIK3R3, TGFB1, PIK3CD, MMP9, PIK3CG

Caption: Working model. IL‐17A functions as a pro‐metastatic and pro‐proliferative factor in glioma cells via activation of PI3K/AKT signalling pathway
